Possible Homo sapiens genes, matched automatically to the figure's text: CGA, APOA2, APOA1, APOE, STAR, FSHB, CLU, ALB, LHB, CYP17A1, SCARB1

Caption: Testosterone biosynthetic pathway. FSH: Follicle stimulating hormone; LH: Luteinizing hormone; HDL: High-density lipoprotein; StAR: Steroidogenic acute regulatory protein.
Paper: Stem cell therapy for the treatment of Leydig cell dysfunction in primary hypogonadism. Taylor C Peak, et al. World J Stem Cells. 2016 Oct 26;8(10):306-315. PMC5080638, Figure 1
Pathway figure: Testosterone biosynthetic pathway
